Selenoamino Acid Metabolism
Source: PathBank, through Pathway Commons. Organism: Homo sapiens.
Genes (12): AHCY, CBS, CTH, GGT1, MARS1, MAT2A, MAT2B, METTL6, PAPSS1, SCLY, SEPHS2, SLC39A8
Small molecules (25): 2-oxobutanoic acid; 3'-phosphoadenylyl selenate; ATP; CH3-R; L-adenosylselenohomocysteine; L-adenosylselenomethionine; L-alanine; L-selenocysteine; L-selenohomocysteine; L-serine; Se-methyl-L-selenocysteine; adenosine; adenosine 5'-monophosphate; adenylyl selenate; ammonia; gamma-glutamyl-Se-methylselenocysteine; organohalogen compound; phosphoric acid; selane; selenic acid; selenite(2-); selenocystathionine; selenocystine; selenomethionine; selenophosphoric acid
The pairs below are inferred automatically from reactions and complexes. Any citations are for those, not for the pair itself.

Relations between its molecules:
- AHCY catalyses a step that precedes the step catalysed by CBS [PMID 681363, 1711890, 6456763, 7305945, 9586999, 10052942 and 4 more].
- CBS catalyses a step that precedes the step catalysed by CTH [PMID 681363, 6456763, 10052942, 10212249, 11524006, 19261609 and 1 more].
- CTH catalyses a step that precedes the step catalysed by SCLY [PMID 1483038, 6456763, 20164179].
- MARS1 catalyses a step that precedes the step catalysed by SEPHS2.
- Each of MAT2A, MAT2B catalyses a step that precedes the step catalysed by METTL6.
- METTL6 catalyses a step that precedes the step catalysed by AHCY.
- SCLY catalyses a step that precedes the step catalysed by SEPHS2 [PMID 1483038, 15534230, 20164179].
- Each of adenosine 5'-monophosphate, selenophosphoric acid is consumed under control of SEPHS2.
- selane is consumed under control of SEPHS2 [PMID 15534230].
- L-selenocysteine is consumed under control of SCLY [PMID 1483038, 20164179].
- L-serine is consumed under control of CBS.
- Each of organohalogen compound, L-adenosylselenomethionine is consumed under control of METTL6.
- Each of selenic acid, adenylyl selenate is consumed under control of PAPSS1 [PMID 2537056, 9668121, 10679223].
- selenocystathionine is consumed under control of CTH.
- selenomethionine is consumed under control of MARS1, MAT2A, MAT2B.
- Se-methyl-L-selenocysteine is consumed under control of GGT1.
- L-adenosylselenohomocysteine is consumed under control of AHCY [PMID 1711890, 7305945].
- L-selenohomocysteine is consumed under control of CBS [PMID 6456763].
- Each of adenosine 5'-monophosphate, selenophosphoric acid is used to produce ATP, selane.
- selane is used to produce adenosine 5'-monophosphate, selenophosphoric acid.
- L-selenocysteine is used to produce selane [PMID 1483038, 20164179]; L-alanine, selenocystine.
- L-serine is used to produce selenocystathionine.
- organohalogen compound is used to produce CH3-R, L-adenosylselenohomocysteine.
- selenic acid is used to produce adenylyl selenate [PMID 2537056, 9668121, 10679223].
- selenite(2-) is used to produce selenic acid.
- adenylyl selenate is used to produce 3'-phosphoadenylyl selenate [PMID 2537056, 9668121, 10679223].
- selenocystathionine is used to produce 2-oxobutanoic acid, L-selenocysteine, ammonia.
- selenomethionine is used to produce L-adenosylselenomethionine, adenosine 5'-monophosphate.
- Se-methyl-L-selenocysteine is used to produce gamma-glutamyl-Se-methylselenocysteine.
- L-adenosylselenohomocysteine is used to produce L-selenohomocysteine, adenosine [PMID 1711890, 7305945].
- L-adenosylselenomethionine is used to produce CH3-R; L-adenosylselenohomocysteine [PMID 1711890].
- L-selenohomocysteine is used to produce selenocystathionine, selenomethionine.
- AHCY controls production of adenosine [PMID 1711890, 2596825, 7305945, 9586999, 12590576, 18769049]; L-selenohomocysteine [PMID 1711890, 7305945].
- CBS controls production of selenocystathionine.
- CTH controls production of ammonia [PMID 6456763, 10212249, 11578145, 16037612, 16444005, 17451884 and 2 more]; L-selenocysteine [PMID 6456763]; 2-oxobutanoic acid [PMID 6456763, 10212249, 11578145, 16037612, 16444005, 19261609].
- GGT1 controls production of gamma-glutamyl-Se-methylselenocysteine.
- MARS1 controls production of adenosine 5'-monophosphate.
- Each of MAT2A, MAT2B controls production of L-adenosylselenomethionine.
- METTL6 controls production of CH3-R, L-adenosylselenohomocysteine.
- PAPSS1 controls production of 3'-phosphoadenylyl selenate, adenylyl selenate [PMID 2537056, 9668121, 10679223].
- SCLY controls production of selane [PMID 1483038, 20164179]; L-alanine.
- SEPHS2 controls production of adenosine 5'-monophosphate, selane, selenophosphoric acid.
- adenosine 5'-monophosphate reacts with phosphoric acid, selenophosphoric acid.
- L-serine reacts with L-selenohomocysteine.
- organohalogen compound reacts with L-adenosylselenomethionine.
- phosphoric acid reacts with selenophosphoric acid.
- SLC39A8 controls transport of the chemical selenite(2-).
- Found in complexes with one another: MAT2A, MAT2B [PMID 14681455, 25075345].